Relations of Homo sapiens KNOP1 in Comparative Toxicogenomics Database, through Pathway Commons
Pathway Commons computed the links between genes from records about chemicals. Many just mean that two genes share a chemical or a treatment in the cited papers.

KNOP1 has its expression controlled by FGF2 [PMID 37664457]; INS [PMID 28628672]; NOG [PMID 27188386].
KNOP1 has its state changed by OGA.
KNOP1 is affected by 17beta-estradiol [PMID 31614463]; 3-isobutyl-1-methyl-7H-xanthine [PMID 28628672]; 4,4'-sulfonyldiphenol [PMID 31945527]; FR900359 [PMID 37730182]; Lactic Acid [PMID 30851411]; Resveratrol [PMID 23557933]; Silver [PMID 26014281]; acrylamide [PMID 32763439]; aristolochic acid A [PMID 33212167]; benzo[a]pyrene diol epoxide I [PMID 20382639]; bis(2-ethylhexyl) phthalate [PMID 31163220]; bisphenol A [PMID 37567409]; bisphenol F [PMID 28628672]; cadmium dichloride [PMID 26472689]; caffeine [PMID 35688186]; copper(II) sulfate [PMID 19549813]; coumarin [PMID 35688186]; dexamethasone [PMID 28628672]; diuron [PMID 35967413]; dorsomorphin [PMID 27188386]; enzyme inhibitor [PMID 23301498]; formaldehyde [PMID 20655997]; indometacin [PMID 28628672]; leflunomide [PMID 28988120]; phenylmercury acetate [PMID 26272509, 27188386].
KNOP1 is affected by potassium dichromate [PMID 23718831]; ribonucleotide; sodium arsenite [PMID 22714537]; sunitinib [PMID 31533062]; urethane [PMID 28818685]; valproic acid [PMID 23179753, 27188386].